Automatic matches of the figure's words to Homo sapiens gene names (unchecked): FGF2, WNT10B, LRP6, LRP5, GSK3B, CTNNB1, RUNX2, ATF4
Automatic matches of the figure's words to Mus musculus gene names (unchecked): Fgf2, Wnt10b, Lrp6, Lrp5, Gsk3b, Ctnnb1, Runx2, Atf4

Caption: Schematic model in which FGF2 stimulation of osteoblast differentiation is partially through modulation of the Wnt/β-catenin pathway. Loss of endogenous FGF2 results in reduced Wnt10b mRNA expression, reduced Lrp5/Lrp6 mRNA expression, reduced β-catenin mRNA and protein expression, and reduced inactive phosphorylated GSK3β protein expression, all of which lead to reduced Wnt/β-catenin signaling. Wnt/β-catenin signaling directly regulates osteoblast transcription factors, including Runx2 and probably ATF4. The reduced Wnt/β-catenin signaling and reduction of Dkk2 mRNA expression (important for terminal osteoblast differentiation) probably contribute to decreased osteoblast differentiation and bone formation in Fgf2−/− mice. However, exogenous FGF2 promoted β-catenin nuclear accumulation and induced inhibited kinase GSK3β, which could increase Wnt signaling in Fgf2−/− BMSCs and probably contributes to rescue the decreased osteoblast differentiation in Fgf2−/− BMSCs. LEF/TCF, lymphoid enhancer-binding factor 1/T cell-specific transcription factor.
Paper: Fibroblast Growth Factor 2 Stimulation of Osteoblast Differentiation and Bone Formation Is Mediated by Modulation of the Wnt Signaling Pathway. Yurong Fei, et al. J Biol Chem. 2011 Nov 25;286(47):40575-40583. PMC3220493, F6
Pathway figure: Schematic model in which FGF2 stimulation of osteoblast differentiation is partially through modulation of the Wnt/Beta-catenin pathway
